Candidate Homo sapiens genes, from OCR of the figure and alias matching: NCOA4, ACSL4, LPCAT3, SLC7A11, SLC3A2, GPX4

Caption: The molecular basis of ferroptosis and the strategies for therapeutic induction of ferroptosis. (A) The lipid radical chain reactions triggered by ferrous irons (Fe2+) yield and amplify lipid radicals (L·) for the production of lipid hydroperoxides (LOOH). Free radicals produced by Fenton reactions oxidize phospholipids to yield L·, which in turn reacts with O2 to generate lipid peroxyl radicals (LOO·) for subsequent production of LOOH. These reactions can re-generate lipid radicals leading to excessive lipid peroxidation if remaining unblocked. (B) While the increase of the liable iron pool caused by ferric import through transferrin (Tf) and its receptor (TR-1), or ferritin degradation via ferritinophagy, can promote lipid peroxidation and subsequent ferroptosis, two major mechanisms respectively mediated by GPX4 and FSP1 serve to prevent lipid hydroperoxides from accumulation thereby suppressing ferroptosis. GPX4 is the only peroxidase that can reduce lipid peroxides, and its activity is regulated by the intracellular GSH level. System Xc− imports cystine for the production of cysteine and GSH, and thus plays a crucial role in the regulation of GPX4 activity. FSP1, on the other hand, may reduce CoQ10 for the suppression of lipid peroxidation. Multiple metabolic pathways, such as the mevalonate pathway and those for lipid synthesis or iron hemostasis, intersect to regulate ferroptosis. Accordingly, system Xc– inhibitors (e.g., erastin), GPX4 inhibitors (e.g., RSL3), and iron-based nanoparticles (e.g., ferumoxytol) represent the 3 major classes of ferroptosis-inducing agents that hold great promises for cancer therapy.
Paper: Ferroptosis: An emerging therapeutic opportunity for cancer. Liyuan Wang, et al. Genes Dis. 2022 Mar;9(2):334-346. PMC8843872, F1
Pathway figure: Ferroptosis: An emerging therapeutic opportunity for cancer
